# gga-miR-1679

Organism: Gallus gallus
Source: miRTarBase
Content: experimentally tested microRNA to target interactions; genes are those of the organism named

Repressed targets with strong evidence (1):
- STAT1 (signal transducer and activator of transcription 1): Luciferase reporter assay, Western blotting, qRT-PCR, RNA-seq, ELISA (site AACCATCTGCTGACACTTGT); PMID 38865767
